Ortholog: type III effector protein PopP2
KEGG ortholog K13478
Symbol: popP2

## Pathways
Plant-pathogen interaction (map04626)
